Candidate Homo sapiens genes, from OCR of the figure and alias matching: EGFR, GSK3B, PTEN

Caption: Schematic molecular model of the relationship between cellular growth of EGFR-mutant lung tumors and the link to phosphatidylinositol-3 kinase (PI3K) and activation of AKT, a kinase known to promote cell survival and migration. TKIs, such as gefitinib or osimertinib, block this pathway at the level of the EGFR receptor, stagnating cell growth and inducing apoptosis. When NRP2b is present, GSK3β is recruited to phosphorylate and degrade NRP2a-recruited PTEN, leading to enhanced AKT activation with promotion of survival and metastasis. This effect is predicted to enhance the effect of residual EGFR activity remaining in the presence of EGFR inhibitors. When NRP2b is absent, NRP2a-recruited PTEN is stabilized, opposing PI3,4,5P3 production by PI3K and thereby inhibiting AKT, survival, and metastatic spread, thus enhancing the effect of EGFR TKI.
Paper: Neuropilin-2b facilitates resistance to tyrosine kinase inhibitors in non–small cell lung cancer. Anastasios Dimou, et al. J Thorac Cardiovasc Surg. ;162(2):463-473. PMC9453694, F1
Pathway figure: Neuropilin-2b facilitates resistance to tyrosine kinase inhibitors in non–small cell lung cancer
